Hspa1b (MGI:MGI:99517)
Organism: Mus musculus
Type: Gene Ontology causal activity model

Annotated activities:
- Hspa1b acts causally upstream of or within obsolete negative regulation of cysteine-type endopeptidase activity [direct assay: PMID 11879190]
- Hspa1b acts causally upstream of or within negative regulation of apoptotic process [direct assay: PMID 11879190]
- Hspa1b acts causally upstream of or within binding of sperm to zona pellucida [direct assay: PMID 21880732]
- Hspa1b acts causally upstream of or within response to heat [direct assay: PMID 18755693]
- Hspa1b has protein binding; input Bag4 [physical interaction: PMID 11527400]
- Hspa1b has protein binding; input Dnaja3 [physical interaction: PMID 11116152]
- Hspa1b has protein binding; input Bag3 [physical interaction: PMID 11527400]
- Hspa1b has protein binding; input Dnajb11 [physical interaction: PMID 11584023]
Other statements:
- Hspa1b (located in cell body (part of sperm)) [direct assay: PMID 21880732]
- Hspa1b (located in intracellular anatomical structure (part of central nervous system)) [direct assay: PMID 9122205]
- Hspa1b (located in mitochondrial matrix) [sequence orthology: PMID 17376863]
- Hspa1b (located in mitochondrion (part of heart)) [direct assay: PMID 17376863]
- Hspa1b (located in mitochondrion) [sequence similarity: PMID 18385140]
- Hspa1b (part of zona pellucida receptor complex) [direct assay: PMID 21880732]